Reaction: S-adenosyl-L-methionine:N-demethylansamitocin-P-3 N-methyltransferase
KEGG reaction R09856

## Equation
S-Adenosyl-L-methionine + N-Demethylansamitocin P-3 <=> S-Adenosyl-L-homocysteine + Ansamitocin P-3

## Compounds
- S-Adenosyl-L-methionine (C00019, C15H22N6O5S)
- S-Adenosyl-L-homocysteine (C00021, C14H20N6O5S)
- Ansamitocin P-3 (C12045, C32H43ClN2O9)
- N-Demethylansamitocin P-3 (C20138, C31H41ClN2O9)

## Substrate-product pairs
- S-Adenosyl-L-methionine / S-Adenosyl-L-homocysteine (RC00003)
- Ansamitocin P-3 / N-Demethylansamitocin P-3 (RC02842)

## Pathways
- Biosynthesis of ansamycins (map01051)
- Biosynthesis of secondary metabolites (map01110)

## Enzymes
- (EC 2.1.1.-)

## Orthologs
- N-methyltransferase (asm10, K16038)
